# FadP regulon

Organism: Burkholderia glumae BGR1
Source: RegPrecise 3
Regulator type: Transcription factor
Size: 19 genes in 7 operons
Method: comparative genomics reconstruction; positions are relative to the first gene's start codon

Regulated operons:
Operon etfD
  Site: TAGAACGATCGTGCTA at -104 (score 5.7)
  etfD (bglu_1g21610): Electron transfer flavoprotein-ubiquinone oxidoreductase (EC 1.5.5.1)
Operon fadP-acdH-acdB-acdA-echH
  Site: TAGTACGGCCGTTCGA at -56 (score 5.3)
  fadP (bglu_1g30730): Predicted transcriptional regulator for fatty acid degradation FadP, TetR family
  acdH (bglu_1g30720): Acyl-CoA dehydrogenase (EC 1.3.99.3)
  acdB (bglu_1g30710): Enoyl-CoA hydratase (EC 4.2.1.17) / 3,2-trans-enoyl-CoA isomerase (EC 5.3.3.8) / 3-hydroxyacyl-CoA dehydrogenase (EC 1.1.1.35)
  acdA (bglu_1g30700): 3-ketoacyl-CoA thiolase (EC 2.3.1.16) @ Acetyl-CoA acetyltransferase (EC 2.3.1.9)
  echH (bglu_1g30690): Enoyl-CoA hydratase (EC 4.2.1.17)
Operon fadB-pncA-fadA
  Site: TTGAACGATCGTTCGT at -135 (score 5.5)
  fadB (bglu_1g13710): Enoyl-CoA hydratase (EC 4.2.1.17) / Delta(3)-cis-delta(2)-trans-enoyl-CoA isomerase (EC 5.3.3.8) / 3-hydroxyacyl-CoA dehydrogenase (EC 1.1.1.35) / 3-hydroxybutyryl-CoA epimerase (EC 5.1.2.3)
  pncA (bglu_1g13720): Nicotinamidase (EC 3.5.1.19)
  fadA (bglu_1g13730): 3-ketoacyl-CoA thiolase (EC 2.3.1.16)
Operon nppD
  Site: TCGCACGACCGTTCGT at -156 (score 5.5)
  nppD (bglu_1g32630): 2-nitropropane dioxygenase NPD
Operon etfB-etfA-acdH2
  Site: TAGAACGACCGTTCGC at -143 (score 5.6)
  etfB (bglu_1g08950): Electron transfer flavoprotein, beta subunit
  etfA (bglu_1g08960): Electron transfer flavoprotein, alpha subunit
  acdH2 (bglu_1g08970): Acyl-CoA dehydrogenase (EC 1.3.99.3)
Operon fadD1
  Site: TAGCACGACCATTCGA at -39 (score 5.3)
  fadD1 (bglu_1g04510): Long-chain-fatty-acid--CoA ligase (EC 6.2.1.3)
Operon bglu_1g25780-acdQ-acdP-maoC-echI
  Site: TAGCACGACCGTTCTT at -61 (score 5.6)
  bglu_1g25780: Conserved hypothetical protein DUF1178
  acdQ (bglu_1g25770): Acyl-CoA dehydrogenase domain protein
  acdP (bglu_1g25760): acyl-CoA dehydrogenase domain-containing protein
  maoC (bglu_1g25750): Putative (R)-specific enoyl-CoA hydratase, MaoC- like
  echI (bglu_1g25740): MaoC domain protein dehydratase

Biological process: Fatty acid degradation
Regulator family: TetR
Regulator locus tag: bglu_1g30730
Regulog: FadP - Burkholderia
